Automatic matches of the figure's words to Homo sapiens gene names (unchecked): ERBB2, ERBB3, IRS1, PTEN, DEPTOR, TSC2, TSC1, RHEB, ATG13, EIF4E

Caption: The canonical PI3K/AKT/mTOR signaling pathway
Paper: The Gene Expression Status of the PI3K/AKT/mTOR Pathway in Gastric Cancer Tissues and Cell Lines. Ismael Riquelme, et al. Pathol Oncol Res. ;22(4):797-805. PMC5890336, Fig. 1
Pathway figure: Canonical PI3K/AKT/mTOR signaling pathway
